TRMT1 (Homo sapiens): relations recorded in Comparative Toxicogenomics Database
This database curates links between chemicals and genes. Its gene-to-gene pairs are inferred by rule, often only because both genes are linked to the same chemical, so the cited papers may not show a direct effect.

TRMT1 has its expression controlled by INS [PMID 28628672]; PPARA [PMID 19710929].
TRMT1 has its state changed by OGA.
TRMT1 is affected by 17beta-estradiol [PMID 31614463]; 3-isobutyl-1-methyl-7H-xanthine [PMID 28628672]; Arsenic Trioxide [PMID 15725085]; FR900359 [PMID 37730182]; N(alpha)-methyl-L-tryptophan [PMID 31054353]; Resveratrol [PMID 23557933]; T-2 toxin [PMID 34581912]; afimoxifene [PMID 21233418]; all-trans-retinoic acid [PMID 23724009, 33167477]; aristolochic acid A [PMID 33212167]; atrazine [PMID 22378314]; bisphenol A [PMID 28628672, 33376534, 37567409]; butan-1-ol [PMID 29432896]; cadmium dichloride [PMID 24527689]; caffeine [PMID 35688186]; cobalt dichloride [PMID 19376846]; copper(II) sulfate [PMID 19549813]; cyclosporin A [PMID 25562108, 27989131]; dexamethasone [PMID 28628672]; diazinon [PMID 22964155]; doxorubicin [PMID 29803840]; enzyme inhibitor [PMID 23301498]; estrogen [PMID 21233418]; indometacin [PMID 28628672]; ivermectin [PMID 32959892].
TRMT1 is affected by perfluorononanoic acid [PMID 32588087]; pirinixic acid [PMID 19710929]; ribonucleotide; silicon dioxide [PMID 25895662]; sunitinib [PMID 31533062]; trichostatin A [PMID 28542535]; valproic acid [PMID 25979313, 29154799].